C-type lectin domain family 4 member A (gene CLEC4A, UniProt Q9UMR7, HMDBP07588, locus 12p13); also called C-type lectin DDB27, C-type lectin superfamily member 6, Dendritic cell immunoreceptor, Lectin-like immunoreceptor

Organism: Homo sapiens
Location: Membrane; Single-pass type II membrane protein (Probable)
General function: Involved in sugar binding
Specific function: May be involved in regulating immune reactivity. May play a role in modulating dendritic cells (DC) differentiation and/or maturation. May be involved via its ITIM motif (immunoreceptor tyrosine-based inhibitory motifs) in the inhibition of B-cell-receptor-mediated calcium mobilization and protein tyrosine phosphorylation
Domains: Lectin_C (PF00059)

Associated metabolites
Calcium

Gene Ontology
Function: binding; carbohydrate binding; sugar binding

References
PMID 15489334, PMID 10438934, PMID 11178971, PMID 11994513